Reaction: H2O + 4-Methylumbelliferyl-2-deoxy-2-fluoroacetamido-beta-D-glucopyranoside <-> 4-Methylumbelliferone + 2-Deoxy-2-fluoroacetamido-beta-D-glucopyranoside (SABIO-RK)
MetaNetX Reaction: MNXR129642

Streptococcus pyogenes: mannosyl-glycoprotein endo-beta-N-acetylglucosaminidase (EC 3.2.1.96). Source: Functional analysis of a group A streptococcal glycoside hydrolase Spy1600 from family 84 reveals it is a beta-N-acetylglucosaminidase and not a hyaluronidase (PMID 16822234).
  4-Methylumbelliferyl-2-deoxy-2-fluoroacetamido-beta-D-glucopyranoside + H2O => 4-Methylumbelliferone + 2-Deoxy-2-fluoroacetamido-beta-D-glucopyranoside; rate law Michaelis-Menten; recombinant; pH 7.6, 37 °C; Km(4-Methylumbelliferyl-2-deoxy-2-fluoroacetamido-beta-D-glucopyranoside) 0.00521 ± 0.00017 M, concentration(4-Methylumbelliferyl-2-deoxy-2-fluoroacetamido-beta-D-glucopyranoside) 0.0007 to 0.0037 M, Vmax/Km(4-Methylumbelliferyl-2-deoxy-2-fluoroacetamido-beta-D-glucopyranoside) 0.01583 l g^-1 s^-1, concentration(unknown compound) 0.005 mg/ml, Vmax 8.25e-05 ± 2.667e-06 mol s^-1 g^-1